MNXR130982: reaction in the MetaNetX namespace

Reaction: 2,3-Pentanediol (MNXM164080) + 2 NADP(+) (MNXM5) = 2 H(+) (MNXM1) + pentane-2,3-dione (MNXM73203) + 2 NADPH (MNXM738702)
Mass and charge balanced.
Compounds:
- 2,3-Pentanediol (MNXM164080; sabiorkM:27260), C5H12O2, charge 0, SMILES CCC(O)C(C)O
- NADP(+) (MNXM5; chebi:58349), C21H25N7O17P3, charge -3, SMILES NC(=O)C1=CC=C[N+]([C@@H]2O[C@H](COP(=O)([O-])OP(=O)([O-])OC[C@H]3O[C@@H](N4C=NC5=C4N=CN=C5N)[C@H](OP(=O)([O-])[O-])[C@@H]3O)[C@@H](O)[C@H]2O)=C1
- H(+) (MNXM1; mnx:PROTON), H, charge 1, SMILES [H+]
- pentane-2,3-dione (MNXM73203; chebi:52774), C5H8O2, charge 0, SMILES CCC(=O)C(C)=O
- NADPH (MNXM738702; chebi:57783), C21H26N7O17P3, charge -4, SMILES NC(=O)C1=CN([C@@H]2O[C@H](COP(=O)([O-])OP(=O)([O-])OC[C@H]3O[C@@H](N4C=NC5=C4N=CN=C5N)[C@H](OP(=O)([O-])[O-])[C@@H]3O)[C@@H](O)[C@H]2O)C=CC1
EC numbers: 1.1.1.62 (17beta-estradiol 17-dehydrogenase); 1.3.1.20 (trans-1,2-dihydrobenzene-1,2-diol dehydrogenase)

The same reaction in each source database:
- SABIO-RK 11990: 2 H+ + 2 NADPH + 2,3-Pentanedione = 2 NADP+ + 2,3-Pentanediol
